Causal activity model. Organism: Mus musculus.

1. fatty acid binding, enabled by Scp2 [PMID 28411199]
   input: phytanic acid [PMID 28411199]

2. fatty acid binding, enabled by Fabp1 [PMID 28411199]
   input: phytanic acid [PMID 28411199]

3. activity of Fabp1 [PMID 28411199]
   is causally upstream of or within step 4 (diterpenoid metabolic process) [PMID 28411199]

4. diterpenoid metabolic process
   input: phytol [PMID 28411199]
   occurs in: liver [PMID 28411199]

5. activity of Scp2 [PMID 28411199]
   is causally upstream of or within step 6 (diterpenoid metabolic process) [PMID 28411199]

6. diterpenoid metabolic process
   input: phytol [PMID 28411199]
   occurs in: liver [PMID 28411199]

7. activity of Fabp1 [PMID 28411199]
   is causally upstream of or within step 8 (long-chain fatty acid metabolic process) [PMID 28411199]

8. long-chain fatty acid metabolic process
   occurs in: liver [PMID 28411199]

9. activity of Scp2 [PMID 28411199]
   is causally upstream of or within step 10 (long-chain fatty acid metabolic process) [PMID 28411199]

10. long-chain fatty acid metabolic process
   occurs in: liver [PMID 28411199]

11. activity of Fabp1 [PMID 28411199]
   is causally upstream of or within step 12 (long-chain fatty acid metabolic process) [PMID 28411199]

12. long-chain fatty acid metabolic process
   occurs in: liver [PMID 28411199]

13. activity of Scp2 [PMID 28411199]
   is causally upstream of or within step 14 (long-chain fatty acid metabolic process) [PMID 28411199]

14. long-chain fatty acid metabolic process
   occurs in: liver [PMID 28411199]

Gene products: Fabp1, Scp2

Model: Fabp1, Scp2 mouse PMID:28411199